Ortholog: mucin-5
KEGG ortholog K13908
Symbol: MUC5

[Pathways]
- IL-17 signaling pathway (map04657)
- Salivary secretion (map04970)

[Diseases]
- Idiopathic pulmonary fibrosis (H01299)

[Functional classification]
- KEGG Orthology (KO) > Brite Hierarchies > Protein families: genetic information processing > Membrane trafficking
- Membrane trafficking > Others > Mucins > Secretory mucins

[Genes in model organisms]
- Homo sapiens (human): MUC5AC, MUC5B
- Mus musculus (house mouse): Muc5ac, Muc5b
- Rattus norvegicus (rat): Muc5b

[References]
- Chen Y et al. Characterization of human mucin 5B gene expression in airway epithelium and the genomic clone of the amino-terminal and 5'-flanking region. Am J Respir Cell Mol Biol 25:542-53 (2001) doi:10.1165/ajrcmb.25.5.4298
- Escande F et al. Human mucin gene MUC5AC: organization of its 5'-region and central repetitive region. Biochem J 358:763-72 (2001) doi:10.1042/bj3580763
